A logical model


Species
- SCR: levels 0-1
- PLT: levels 0-1
- ARF: levels 0-1
- AUXIAA: levels 0-1
- AUXIN: levels 0-1
- SHR: levels 0-1
- JKD: levels 0-1
- MGP: levels 0-1
- WOX5: levels 0-1
- CLEX: levels 0-1

Logical rules
- SCR: level 1 if SHR = 1 and SCR = 1 and (JKD = 1 or MGP = 0); otherwise 0
   inputs: SCR (regulates), SHR (regulates), JKD (regulates), MGP (regulates)
- PLT: level 1 if ARF = 1; otherwise 0
   inputs: ARF (regulates)
- ARF: level 1 if AUXIAA = 0; otherwise 0
   inputs: AUXIAA (regulates)
- AUXIAA: level 1 if AUXIN = 0; otherwise 0
   inputs: AUXIN (regulates)
- AUXIN: level 1 if AUXIN = 1; otherwise 0
   inputs: AUXIN (regulates)
- SHR: level 1 if SHR = 1; otherwise 0
   inputs: SHR (regulates)
- JKD: level 1 if SHR = 1 and SCR = 1; otherwise 0
   inputs: SCR (regulates), SHR (regulates)
- MGP: level 1 if SHR = 1 and SCR = 1 and WOX5 = 0; otherwise 0
   inputs: SCR (regulates), SHR (regulates), WOX5 (regulates)
- WOX5: level 1 if ARF = 1 and SHR = 1 and SCR = 1 and CLEX = 0; otherwise 0
   inputs: SCR (regulates), ARF (regulates), SHR (regulates), CLEX (regulates)
- CLEX: level 1 if SHR = 1 and CLEX = 1; otherwise 0
   inputs: SHR (regulates), CLEX (regulates)

This is Azpeitia2010 - Gene regulatory network to maintain the root  stem cell niche (RSCN_GRN_2010c) (SBML model, repository sybila/biodivine-boolean-models).